Organism: Homo sapiens
Source: Ramilowski location, location

Members (9):
- CKMT1A, CKMT2, COX11, CYC1, GATM, TIMM10, TIMM13, TIMM8A, TIMM9

Category: intermembrane side